Pathway figure: Heat shock protein 60 and cardiovascular diseases: An intricate love‐hate story
Paper: Heat shock protein 60 and cardiovascular diseases: An intricate love‐hate story. Indumathi Krishnan‐Sivadoss, et al. Med Res Rev. 2021 Jan;41(1):29-71. PMC9290735, F3

Caption: Therapeutic strategies targeting the HSP60 signaling pathway. Small molecular inhibitors of natural and synthetic origin modulate HSP60's structure, expression, folding activity, and titers of anti‐HSP60 immunoglobulins. TLR4 is also a target for drugs inhibiting the binding of downstream adaptor proteins. Therapeutic interventions are grouped according to their mechanism of action [Color figure can be viewed at wileyonlinelibrary.com]
